Reaction: FAD + L-Prolyl-[pcp] <-> FADH2 + 2-Pyrroline-2-carboxyl-[pcp] (SABIO-RK)